A lipid-related gene of Rattus norvegicus (LIPID MAPS Proteome Database).

Function: May be required for normal outer mitochondrial membrane dynamics. Required for coatomer-mediated retrograde transport in certain cells. May recruit other proteins to membranes with high curvature. May promote membrane fusion (By similarity)
Ptm: Phosphorylated at Thr-145 by CDK5; this phosphorylation is required for autophagy induction in starved neurons and facilitates homodimerization
Similarity: Belongs to the endophilin family
Similarity: Contains 1 BAR domain. {ECO:0000255 PROSITE- ProRule:PRU00361}.
Similarity: Contains 1 SH3 domain. {ECO:0000255 PROSITE- ProRule:PRU00192}.
Subcellular Location: Cytoplasm . Golgi apparatus membrane ; Peripheral membrane protein . Mitochondrion outer membrane {ECO:0000250 UniProtKB:Q9JK48, ECO:0000250 UniProtKB:Q9Y371}; Peripheral membrane protein . Note=Association with the Golgi apparatus depends on the cell type. {ECO:0000250 UniProtKB:Q9JK48, ECO:0000250 UniProtKB:Q9Y371, ECO:0000269 PubMed:11604418}.
Subunit: Homodimer, and heterodimer with SH3GLB2. Binds BAX. Binds DNM1, HTT, AMPH, BIN1 and ARFGAP1 (By similarity)
Tissue Specificity: Expressed in brain, heart, lung and spleen. Low level in liver and testis
KEGG pathways: Endocytosis
GO function: fatty acid binding (IEA); lysophosphatidic acid acyltransferase activity (IEA)
GO process: apoptotic process (IEA); phosphatidic acid biosynthetic process (IEA); positive regulation of protein insertion into mitochondrial membrane involved in apoptotic signaling pathway (IEA); positive regulation of protein oligomerization (IEA); protein oligomerization (IEA); 'de novo' posttranslational protein folding (IEA)
GO component: extracellular vesicular exosome (IEA); Golgi apparatus (IEA); mitochondrial outer membrane (IEA); protein complex (IEA)
Domains: Arfaptin homology (AH) domain/BAR domain; BAR domain; Endophilin-B1; SH3_domain

This is Sh3glb1, SH3-domain GRB2-like endophilin B1 (Rattus norvegicus).